# Pre-alpha-onocerin
KEGG compound C21733
Also called: (21S)-21,22-Epoxypolypoda-8(26)-13,17-trien-3beta-ol

Properties
  Formula: C30H50O2
  Exact mass: 442.3811
  Mol weight: 442.72

Reactions
  (3S,22S)-2,3:22,23-Diepoxy-2,3,22,23-tetrahydrosqualene <=> Pre-alpha-onocerin (R11867, EC 5.4.99.65)
  Pre-alpha-onocerin <=> alpha-Onocerin (R11868, EC 5.4.99.66)

Classification
  Lipids > PR  Prenol lipids > PR01 Isoprenoids > PR0106 C30 isoprenoids (triterpenes) > PR010624 Polypodane, malabaricane and podiodane triterpenoids

Cross-references
  PubChem: 350078310
